Metabolomic markers predictive of hepatic adaptation to therapeutic dosing of acetaminophen
Metabolomic markers predictive of hepatic adaptation to therapeutic dosing of acetaminophen. Brandon J. Sonn, et al. Clin Toxicol (Phila). ;60(2):221-230. PMC8627525, F4

Many metabolites in glutathione metabolism and urea cycle pathways have significantly different expressions between ALT class: urea cycle and glutathione metabolism pathways linked by glutamine. Graphs of metabolite expression over time and between ALT class used data from subset cohort matched to associated pathway. *Significant metabolite determined by high leverage and low SPE in ASCA. ALT elevation, n = 7; No ALT elevation, n = 7.
